# Novclobiocin 105 + S-Adenosyl-L-methionine <=> Novclobiocin 104 + S-Adenosyl-L-homocysteine
KEGG reaction R06774

## Equation
Novclobiocin 105 + S-Adenosyl-L-methionine <=> Novclobiocin 104 + S-Adenosyl-L-homocysteine

## Compounds
- S-Adenosyl-L-methionine (C00019, C15H22N6O5S)
- S-Adenosyl-L-homocysteine (C00021, C14H20N6O5S)
- Novclobiocin 105 (C12472, C28H30ClNO10)
- Novclobiocin 104 (C12473, C29H32ClNO10)

## Substrate-product pairs
- S-Adenosyl-L-methionine / S-Adenosyl-L-homocysteine (RC00003)
- Novclobiocin 105 / Novclobiocin 104 (RC00466)

## Pathways
- Novobiocin biosynthesis (map00401)
- Biosynthesis of secondary metabolites (map01110)

## Orthologs
- demethyldecarbamoylnovobiocin O-methyltransferase (novP, cloP, K12712)

## Comment
- O-methyltransferase, CloP
